Organism: Rhodospirillum centenum (strain ATCC 51521 / SW)

Sub-pathway: thiamine phosphate from 4-amino-2-methyl-5-diphosphomethylpyrimidine and 4-methyl-5-(2-phosphoethyl)-thiazole
Step 1 of 1: Thiamine-phosphate synthase, gene thiE (RC1_1824), UniProt B6INN5, EC 2.5.1.3
  2-[(2R,5Z)-2-carboxy-4-methylthiazol-5(2H)-ylidene]ethyl phosphate + 4-amino-2-methyl-5-(diphosphooxymethyl)pyrimidine + 2 H(+) = thiamine phosphate + CO2 + diphosphate [RHEA:47844]
  2-(2-carboxy-4-methylthiazol-5-yl)ethyl phosphate + 4-amino-2-methyl-5-(diphosphooxymethyl)pyrimidine + 2 H(+) = thiamine phosphate + CO2 + diphosphate [RHEA:47848]
  4-methyl-5-(2-phosphooxyethyl)-thiazole + 4-amino-2-methyl-5-(diphosphooxymethyl)pyrimidine + H(+) = thiamine phosphate + diphosphate [RHEA:22328]
  Cofactors: Mg(2+)
  Evidence for the pathway: by sequence model

Pathway: thiamine diphosphate biosynthesis (cofactor biosynthesis) in Rhodospirillum centenum (strain ATCC 51521 / SW).
